Alpha-ribazole biosynthesis in Clostridioides difficile (strain 630) (Peptoclostridium difficile)

Class: Nucleoside biosynthesis

Sub-pathway: alpha-ribazole from 5,6-dimethylbenzimidazole
Step 1 of 2: Nicotinate-nucleotide--dimethylbenzimidazole phosphoribosyltransferase, gene cobT (CD630_34390), UniProt Q180T6, EC 2.4.2.21
  5,6-dimethylbenzimidazole + nicotinate beta-D-ribonucleotide = alpha-ribazole 5'-phosphate + nicotinate + H(+) [RHEA:11196]
  Evidence for the pathway: by sequence model
